Regulated entity: RORA
Type: protein
Organism: Homo sapiens
Identifier: P35398
Protein name: Nuclear receptor ROR-alpha

Curated causal relations that act on it:
MAPK1 (Mitogen-activated protein kinase 1) down-regulates RORA by phosphorylation at Thr183 (PGEAEPLtPTYNISA).
  Evidence (PMID 17512500; Homo sapiens; The effect has been demonstrated using P35398-4): We identified the extracellular signal-regulated kinase 2 (erk-2) as roralpha4 phosphorylating kinase in vitro. The primary sequence of roralpha4 contains an erk-2 recognition motif (p-l-t(128)-p) within the hinge domain, and mutation of thr-128 to ala prevents roralpha4 phosphorylation by erk. The roralpha4-t128a mutant exhibits an increased dna-binding affinity, an increased transcriptional activity

PRKCA (Protein kinase C alpha type) acts, with unknown effect, on RORA by phosphorylation at Ser35 (ETPLNQEsARKSEPP).
  Evidence (PMID 20122401; Homo sapiens): Wnt5a/pkcalpha-dependent phosphorylation on serine residue 35 of roralpha is crucial to link roralpha to wnt/beta-catenin signaling, which exerts inhibitory function of the expression of wnt/beta-catenin target genes.